Organism: Homo sapiens

Receptors in cell-cell communication lists:
- MPL (Thrombopoietin receptor): listed by Cellinker (via LIANA), NicheNet v2

Ligand: TPO
Protein name: Thyroid peroxidase